Ortholog: adhesion G-protein coupled receptor D1
KEGG ortholog K08465
Symbol: ADGRD1, GPR133

[Functional classification]
- KEGG Orthology (KO) > Brite Hierarchies > Protein families: metabolism > Peptidases and inhibitors
- KEGG Orthology (KO) > Brite Hierarchies > Protein families: signaling and cellular processes > G protein-coupled receptors
- Peptidases and inhibitors > Mixed peptidases > Family P2
- G protein-coupled receptors > Adhesion receptor family > Others

[Genes in model organisms]
- Homo sapiens (human): ADGRD1
- Mus musculus (house mouse): Adgrd1
- Rattus norvegicus (rat): Adgrd1
- Danio rerio (zebrafish): adgrd1

[References]
- Bohnekamp J and Schoneberg T. Cell adhesion receptor GPR133 couples to Gs protein. J Biol Chem 286:41912-6 (2011) doi:10.1074/jbc.C111.265934
